# C1b-C2b:*-*:C1c+C1c-C1c+C2b; C1c-C2b:O1a-*:C1b+C5a-C2b+C5a
KEGG reaction class RC03344 (atom-type changes at the reaction centre, the different atoms and the matched atoms)

## Substrate-product pairs
(R)-2-Hydroxyisocaproyl-CoA / Isocaprenoyl-CoA

## Reactions
(R)-2-Hydroxyisocaproyl-CoA <=> Isocaprenoyl-CoA + H2O (R11076)
